MNXR205420: reaction in the MetaNetX namespace

Reaction: (S)-carnitine + (11Z)-docosenoyl-CoA(4-) = (11Z)-Docos-11-enoylcarnitine + CoA
Mass and charge balanced.

The same reaction in each source database:
- VMH HMR_2708: L-Carnitine + 11Z-Docosenoyl Coenzyme A => Coenzyme A + Docosenoylcarnitine(11)
- VMH HMR_2710: L-Carnitine + 11Z-Docosenoyl Coenzyme A => Coenzyme A + Docosenoylcarnitine(11)
- VMH HMR_2856: L-Carnitine + 11Z-Docosenoyl Coenzyme A => Coenzyme A + Docosenoylcarnitine(11)
